Possible Homo sapiens genes, matched automatically to the figure's text: CDK4, EGF, PTEN, MDM2

Caption: Primary GBM is associated with mutations of genes, which regulate RB/E2F pathway. In normal cell cycle control, the presence of DNA irregularities suppresses the p16-CDK4-RB pathway to inhibit progression of cell cycle past GI restriction point while p53 is activated to commit the damaged DNA to apoptosis. Contrarily, in diseased state, the activation of p53 is inhibited while uncontrolled replications of damaged/mutated DNA occur at the same time. In addition, the mutation or over-expression of growth factors and their corresponding factors leading to subsequent activation of downstream signaling pathways are also responsible to GBM.
Paper: Curcumin and its Derivatives: Their Application in Neuropharmacology and Neuroscience in the 21st Century. Wing-Hin Lee, et al. Curr Neuropharmacol. 2013 Jul;11(4):338-378. PMC3744901, F9
Pathway figure: Regulation of RB/E2F pathway
